Organism: Mus musculus

Receptors in cell-cell communication lists:
Plscr4 (Phospholipid scramblase 4): listed by OmniPath ligrecextra, Skelly 2018

Ligand: Cfap276
Protein name: Cilia- and flagella-associated protein 276